UDP-N-acetyl-alpha-D-glucosamine biosynthesis in Gluconobacter oxydans (strain 621H) (Gluconobacter suboxydans)

Class: Nucleotide-sugar biosynthesis

Sub-pathway: N-acetyl-alpha-D-glucosamine 1-phosphate from alpha-D-glucosamine 6-phosphate (route II)
Step 2 of 2: Bifunctional protein GlmU, gene glmU (GOX0006), UniProt Q5FUY6, EC 2.7.7.23, 2.3.1.157
  alpha-D-glucosamine 1-phosphate + acetyl-CoA = N-acetyl-alpha-D-glucosamine 1-phosphate + CoA + H(+) [RHEA:13725]
  N-acetyl-alpha-D-glucosamine 1-phosphate + UTP + H(+) = UDP-N-acetyl-alpha-D-glucosamine + diphosphate [RHEA:13509]
  Cofactors: Mg(2+)
  Location: Cytoplasm
  Evidence for the pathway: by sequence model

Sub-pathway: UDP-N-acetyl-alpha-D-glucosamine from N-acetyl-alpha-D-glucosamine 1-phosphate
Step 1 of 1: Bifunctional protein GlmU, gene glmU (GOX0006), UniProt Q5FUY6, EC 2.7.7.23, 2.3.1.157
  alpha-D-glucosamine 1-phosphate + acetyl-CoA = N-acetyl-alpha-D-glucosamine 1-phosphate + CoA + H(+) [RHEA:13725]
  N-acetyl-alpha-D-glucosamine 1-phosphate + UTP + H(+) = UDP-N-acetyl-alpha-D-glucosamine + diphosphate [RHEA:13509]
  Cofactors: Mg(2+)
  Location: Cytoplasm
  Evidence for the pathway: by sequence model
